Pathway figure: Novel mechanism for treating acute lung injury with ligustilide: elucidation via network pharmacology and in vitro validation
Paper: A novel mechanism for treating acute lung injury with ligustilide: elucidation via network pharmacology and in vitro validation. Yi Yu, et al. J Nat Med. 2026 Mar 21;80(3). PMC13186842, F12
Text mining of the figure suggests these Homo sapiens genes: MAP1LC3A, ATG13, IRF6, ULK1, MTOR, RPTOR, TLR4, IL17A, PIK3C3, BECN1

Caption: The putative mechanism and signaling pathway are thought to be that ligustilide modulates autophagy-related pathways in LPS-induced ALI HPAEpiC
